(S)-3-hydroxy-5-oxohexanoate = acetone + 3-oxopropanoate
Rhea reaction RHEA:80831

Participants:
- (S)-3-hydroxy-5-oxohexanoate: CHEBI:231733; formula C6H9O4, charge -1; SMILES CC(=O)C[C@H](O)CC(=O)[O-]
- acetone: CHEBI:15347; formula C3H6O, charge 0; SMILES CC(C)=O
- 3-oxopropanoate: CHEBI:33190; formula C3H3O3, charge -1; SMILES O=CCC(=O)[O-]
Reaction SMILES (left to right): CC(=O)C[C@H](O)CC(=O)[O-]>>CC(C)=O.[H]C(=O)CC(=O)[O-]
Status: approved, chemically balanced.

Literature: PMID:39028195
